EC 1.1.1.27: L-lactate dehydrogenase (BRENDA) (part 10 of 11)
Reaction: (S)-lactate + NAD+ = pyruvate + NADH + H+

Protein in Aspergillus oryzae: studied in [Li 2020]
Metals and ions in Aspergillus oryzae: Ca2+ (1 mM, 115% of initial activity) [Li 2020]; Zn2+ (1 mM, 118% of initial activity) [Li 2020]
Inhibitors (-) in Aspergillus oryzae: Fe2+ (1 mM, 94% of initial activity) [Li 2020]; Mg2+ (1 mM, 96% of initial activity) [Li 2020]; Mn2+ (1 mM, 82% of initial activity) [Li 2020]
Localisation in Aspergillus oryzae: no signal peptide sequences and transmembrane domains are contained in LDH sequence [Li 2020]
Subunits in Aspergillus oryzae: x * 38450, calculated from sequence [Li 2020]
pH optimum in Aspergillus oryzae: 8 [Li 2020]
Temperature optimum in Aspergillus oryzae: 40 °C [Li 2020]
pI in Aspergillus oryzae: 6.3 (calculated from sequence) [Li 2020]
Cloning in Aspergillus oryzae: expression in Escherichia coli [Li 2020]

Protein in Streptococcus mutans: studied in [Garvie 1980]
Substrates and products in Streptococcus mutans: fructose 1,6-diphosphate activated enzymes are virtually nonreversible, enzymes which do not require fructose 1,6-diphosphate catalyze reversible reactions [Garvie 1980]; pyruvate + NADH + H+ -> (S)-lactate + NAD+ [Garvie 1980]
Cofactors in Streptococcus mutans: NADH (coenzyme) [Garvie 1980]
Activators (+) in Streptococcus mutans: fructose 1,6-diphosphate (L-lactate dehydrogenase form which is activated by fructose 1,6-diphosphate) [Garvie 1980]; fructose 1,6-diphosphate (L-lactate dehydrogenase form which is not activated by fructose 1,6-diphosphate) [Garvie 1980]
Inhibitors (-) in Streptococcus mutans: ADP [Garvie 1980]; oxamate [Garvie 1980]
KM in Streptococcus mutans: 0.032 mM for NADH [Garvie 1980]
pH optimum in Streptococcus mutans: 5.5-7 (reduction of pyruvate) [Garvie 1980]; 7 (reduction of pyruvate, addition of fructose 1,6-diphosphate) [Garvie 1980]

Protein in Escherichia coli: studied in [Yin 2007]
Substrates and products in Escherichia coli: (S)-lactate + NAD+ <=> pyruvate + NADH + H+ (mutant I12V/R81Q/M85E/G210A/V214I, residues I12, R81, M85, G210, and V214 determine the enzyme's substrate specificity) [Yin 2007]
Cofactors in Escherichia coli: NAD+ [Yin 2007]; NADH [Yin 2007]
KM in Escherichia coli: 13.3 mM for pyruvate (pH 7.5, 25°C, recombinant mutant I12V/R81Q/M85E/G210A/V214I) [Yin 2007]
kcat in Escherichia coli: 46.5 s-1 for pyruvate (pH 7.5, 25°C, recombinant mutant I12V/R81Q/M85E/G210A/V214I) [Yin 2007]
Variants in Escherichia coli: the malate dehydrogenase, EC 1.1.1.37, mutant I12V/R81Q/M85E/G210A/V214I shows a substrate specificity that is switched from malate dehydrogenase to that of lactate dehydrogenase, overview [Yin 2007]
pH optimum in Escherichia coli: 7.5 (assay at) [Yin 2007]
Temperature optimum in Escherichia coli: 30 °C (assay at) [Yin 2007]
Names used in Escherichia coli: lactate dehydrogenase [Yin 2007]; LDH [Yin 2007]

Protein in Babesia bovis: BbLDH (Q7Z0X7) [Bork 2004]
Substrates and products in Babesia bovis: pyruvate + NADH + H+ -> (S)-lactate + NAD+ [Bork 2004]
Cofactors in Babesia bovis: NADH [Bork 2004]
Inhibitors (-) in Babesia bovis: gossypol (competitive with NADH) [Bork 2004]
KM in Babesia bovis: 0.0081 mM for NADH [Bork 2004]
kcat in Babesia bovis: 216.7 s-1 for NADH [Bork 2004]
Localisation in Babesia bovis: cytoplasm (of intra- and extraerythrocytic parasites) [Bork 2004]; membrane (of infected erythrocytes) [Bork 2004]
Application in Babesia bovis: medicine (suitable drug target for design of novel babesial chemotherapeutics) [Bork 2004]
Names used in Babesia bovis: BbLDH [Bork 2004]

Protein in Plasmodium berghei: studied in [Winter 2003]
Substrates and products in Plasmodium berghei: pyruvate + NADH + H+ -> (S)-lactate + NAD+ [Winter 2003]
Cofactors in Plasmodium berghei: NADH [Winter 2003]
Inhibitors (-) in Plasmodium berghei: pyruvate (substrate inhibition) [Winter 2003]
Ki in Plasmodium berghei: 66 mM for pyruvate (pH 7.5) [Winter 2003]
KM in Plasmodium berghei: 0.021 mM for NADH (pH 7.5) [Winter 2003]; 0.057 mM for pyruvate (pH 7.5) [Winter 2003]
kcat in Plasmodium berghei: 106 s-1 for pyruvate (pH 7.5) [Winter 2003]
Crystal structure in Plasmodium berghei: hanging drop method of vapour diffusion, ternary complex with NADH and oxamate [Winter 2003]

Protein in Corynebacterium glutamicum: gene ldhA encoding L-lactate dehydrogenase [Toyoda 2009]
Natural substrates and products in Corynebacterium glutamicum: L-lactate + NAD+ <=> pyruvate + NADH [Toyoda 2009]
Cofactors in Corynebacterium glutamicum: NAD+ [Toyoda 2009]; NADH [Toyoda 2009]
Function in Corynebacterium glutamicum: ldhA expression is primarily repressed by SugR in the absence of sugar. In the presence of sugar, SugR-mediated repression of ldhA is alleviated, and ldhA expression is additionally enhanced by LldR inactivation in response to L-lactate produced by LdhA [Toyoda 2009]; physiological function (LADH-A is a key enzyme that couples L-lactate production to reoxidation of NADH formed during glycolysis) [Toyoda 2009]
Expression in Corynebacterium glutamicum: down-regulated (in the absence of sugar, SugR binds to the ldhA promoter region, thereby repressing ldhA expression. LldR also binds to the ldhA promoter region, thus negatively regulating ldhA expression. LldR is an L-lactate-responsive transcriptional repressor of L-lactate utilization genes) [Toyoda 2009]
Variants in Corynebacterium glutamicum: transposon mutagenesis of a reporter strain carrying a chromosomal ldhA promoter-lacZ fusion, PldhA-lacZ, using Tn5-based minitransposon system reveals that ldhA disruption drastically decreases expression of PldhA-lacZ. ldhA Promoter activity is reduced in the ldhA mutant. PldhA-lacZ expression in the ldhA mutant is restored by deletion of lldR, suggesting that LldR acts as a repressor of ldhA in the absence of L-lactate and the LldR-mediated repression is not relieved in the ldhA mutant due to its inability to produce L-lactate. lldR deletion does not affect PldhA-lacZ expression in the wild-type background during growth on either glucose, acetate, or L-lactate. However, it upregulates PldhA-lacZ expression in the sugR mutant background during growth on acetate. The binding sites of LldR and SugR are located around the -35 and -10 regions of the ldhA promoter, respectively [Toyoda 2009]
Cloning in Corynebacterium glutamicum: gene ldhA [Toyoda 2009]

Protein in Actinomyces viscosus: studied in [Garvie 1980]
Substrates and products in Actinomyces viscosus: fructose 1,6-diphosphate activated enzymes are virtually nonreversible, enzymes which do not require fructose 1,6-diphosphate catalyze reversible reactions [Garvie 1980]; pyruvate + NADH + H+ -> (S)-lactate + NAD+ [Garvie 1980]
Cofactors in Actinomyces viscosus: NADH (coenzyme) [Garvie 1980]
Activators (+) in Actinomyces viscosus: fructose 1,6-diphosphate (L-lactate dehydrogenase form which is activated by fructose 1,6-diphosphate) [Garvie 1980]
Inhibitors (-) in Actinomyces viscosus: ATP [Garvie 1980]
pH optimum in Actinomyces viscosus: 5-6.2 (reduction of pyruvate) [Garvie 1980]; 8.5 (oxidation of lactate) [Garvie 1980]

Protein in Neisseria gonorrhoeae: NGO_0904 (Q5F885), NGO_0905 (Q5F884), NGO_0906 (Q5F883) (Q5F885 i.e. oxidoreductase domain, Q5F884 i.e. LUD_dom domain-containing protein, Q5F883 i.e. (Fe-S)-binding protein) [Chen 2020]
Cofactors in Neisseria gonorrhoeae: Fe-S center [Chen 2020]
Function in Neisseria gonorrhoeae: physiological function (the growth of the LutACB mutants is similar to that of the wild-type strain on L-lactate. The isoforms LutACB/LldD double mutant fails to grow on L-lactate, and complementation of this strain with LutACB restores growth to wild-type levels. LutACB contributes to L-lactate dehydrogenase activity under iron-replete conditions, and the LutACB deletion mutant is impaired in its ability to survive within human primary cervical epithelial cells) [Chen 2020]
Expression in Neisseria gonorrhoeae: up-regulated (expression of LutACB is induced by iron-limited conditions) [Chen 2020]
Names used in Neisseria gonorrhoeae: LutACB [Chen 2020]; NGO0904 [Chen 2020]; NGO0905 [Chen 2020]; NGO0906 [Chen 2020]

Protein in Selenomonas ruminantium: studied in [Garvie 1980]
Substrates and products in Selenomonas ruminantium: pyruvate + NADH + H+ -> (S)-lactate + NAD+ [Garvie 1980]
Cofactors in Selenomonas ruminantium: NADH (coenzyme) [Garvie 1980]
Activators (+) in Selenomonas ruminantium: fructose 1,6-diphosphate (L-lactate dehydrogenase form which is not activated by fructose 1,6-diphosphate) [Garvie 1980]
Inhibitors (-) in Selenomonas ruminantium: ADP [Garvie 1980]; ATP [Garvie 1980]; NAD+ [Garvie 1980]

Protein in [Bacillus] caldolyticus: studied in [Garvie 1980]
Substrates and products in [Bacillus] caldolyticus: pyruvate + NADH + H+ -> (S)-lactate + NAD+ [Garvie 1980]
Cofactors in [Bacillus] caldolyticus: NADH (coenzyme) [Garvie 1980]
Activators (+) in [Bacillus] caldolyticus: fructose 1,6-diphosphate (L-lactate dehydrogenase form which is not activated by fructose 1,6-diphosphate) [Garvie 1980]
Inhibitors (-) in [Bacillus] caldolyticus: ADP [Garvie 1980]
KM in [Bacillus] caldolyticus: 0.045 mM for NADH [Garvie 1980]; 3 mM for pyruvate [Garvie 1980]

Protein in Cyprinus carpio: studied in [Klyachko 1998, Gronczewska 2003]
Substrates and products in Cyprinus carpio: pyruvate + NADH + H+ -> (S)-lactate + NAD+ [Klyachko 1998, Gronczewska 2003]
Cofactors in Cyprinus carpio: NADH (coenzyme) [Klyachko 1998]; NADH [Gronczewska 2003]
KM in Cyprinus carpio: KM-values at position of temperatur minimum [Klyachko 1998]
Source tissue in Cyprinus carpio: embryo [Klyachko 1998]; spermatozoon [Gronczewska 2003]

Protein in Gadus morhua: studied in [Li 2002]
Substrates and products in Gadus morhua: pyruvate + NADH -> ? [Li 2002]
Cofactors in Gadus morhua: NADH [Li 2002]
Inhibitors (-) in Gadus morhua: pyruvate (substrate inhibition) [Li 2002]
Ki in Gadus morhua: 1.64 mM for pyruvate (pH 7.0, 4°C) [Li 2002]
KM in Gadus morhua: 0.113 mM for pyruvate (pH 7.0, 4°C) [Li 2002]
Source tissue in Gadus morhua: white muscle [Li 2002]

Protein in Eimeria acervulina: LDH (Q8I8U5) [Schaap 2004]
Source tissue in Eimeria acervulina: merozoite [Schaap 2004]; LDH is stage specifically transcribed in Eimeria, but its presence at the protein level remains constant during different life-cycle stages [Schaap 2004]; oocyst [Schaap 2004]; schizont [Schaap 2004]; sporozoite [Schaap 2004]
Subunits in Eimeria acervulina: tetramer [Schaap 2004]

Protein in Ruminococcaceae bacterium CPB6: studied in [Yang 2020]
Substrates and products in Ruminococcaceae bacterium CPB6: L-lactate + NAD+ <=> pyruvate + NADH + H+ [Yang 2020]; pyruvate + NADH + H+ <=> L-lactate + NAD+ [Yang 2020]
Specific activity in Ruminococcaceae bacterium CPB6: 10.4 µmol/min/mg (pH 8.5, 25°C, substrate pyruvate) [Yang 2020]; 29.6 µmol/min/mg (pH 6.5, 25°C, substrate L-lactate) [Yang 2020]
Subunits in Ruminococcaceae bacterium CPB6: x * 36000-38000, SDS-PAGE [Yang 2020]
Cloning in Ruminococcaceae bacterium CPB6: expression in Escherichia coli [Yang 2020]

Protein in Bifidobacterium bifidum / Streptococcus agalactiae / Streptococcus equinus / Streptococcus thermophilus: studied in [Garvie 1980]
Substrates and products in Bifidobacterium bifidum / Streptococcus agalactiae / Streptococcus equinus / Streptococcus thermophilus: fructose 1,6-diphosphate activated enzymes are virtually nonreversible, enzymes which do not require fructose 1,6-diphosphate catalyze reversible reactions [Garvie 1980]; pyruvate + NADH + H+ -> (S)-lactate + NAD+ [Garvie 1980]
Cofactors in Bifidobacterium bifidum / Streptococcus agalactiae / Streptococcus equinus / Streptococcus thermophilus: NADH (coenzyme) [Garvie 1980]
Activators (+) in Bifidobacterium bifidum / Streptococcus agalactiae / Streptococcus equinus / Streptococcus thermophilus: fructose 1,6-diphosphate (L-lactate dehydrogenase form which is activated by fructose 1,6-diphosphate) [Garvie 1980]; fructose 1,6-diphosphate (L-lactate dehydrogenase form which is not activated by fructose 1,6-diphosphate) [Garvie 1980]

Protein in Rothia dentocariosa: studied in [Garvie 1980]
Substrates and products in Rothia dentocariosa: fructose 1,6-diphosphate activated enzymes are virtually nonreversible, enzymes which do not require fructose 1,6-diphosphate catalyze reversible reactions [Garvie 1980]; pyruvate + NADH + H+ -> (S)-lactate + NAD+ [Garvie 1980]
Cofactors in Rothia dentocariosa: NADH (coenzyme) [Garvie 1980]
Activators (+) in Rothia dentocariosa: fructose 1,6-diphosphate (L-lactate dehydrogenase form which is activated by fructose 1,6-diphosphate) [Garvie 1980]
Inhibitors (-) in Rothia dentocariosa: ATP [Garvie 1980]

Protein in Bifidobacterium longum: studied in [Iwata 1994a, Iwata 1994b]; ldh2 (P0CW93) [Ishida 2005]
Activators (+) in Bifidobacterium longum: fructose 1,6-diphosphate (L-lactate dehydrogenase form which is activated by fructose 1,6-diphosphate) [Iwata 1994b]
Variants in Bifidobacterium longum: C210S (crystallization of mutant enzyme) [Iwata 1994b]
Crystal structure in Bifidobacterium longum: mutant C210S [Iwata 1994b]
Cloning in Bifidobacterium longum: development of a recombinant yeast exhibiting efficient lactate production by substituting the coding region of PDC1 on chromosome XII for that of LDH through homologous recombination [Ishida 2005]

Protein in Acipenser baerii / Acipenser ruthenus: studied in [Klyachko 1998]
Substrates and products in Acipenser baerii / Acipenser ruthenus: pyruvate + NADH + H+ -> (S)-lactate + NAD+ [Klyachko 1998]
Cofactors in Acipenser baerii / Acipenser ruthenus: NADH (coenzyme) [Klyachko 1998]
KM in Acipenser baerii / Acipenser ruthenus: KM-values at position of temperatur minimum [Klyachko 1998]
Source tissue in Acipenser baerii / Acipenser ruthenus: embryo [Klyachko 1998]
Thermal stability in Acipenser baerii / Acipenser ruthenus: 71 °C (30 min, 50% loss of activity) [Klyachko 1998]

Protein in Danio rerio: studied in [Klyachko 1998]
Substrates and products in Danio rerio: pyruvate + NADH + H+ -> (S)-lactate + NAD+ [Klyachko 1998]
Cofactors in Danio rerio: NADH (coenzyme) [Klyachko 1998]
KM in Danio rerio: KM-values at position of temperatur minimum [Klyachko 1998]
Source tissue in Danio rerio: embryo [Klyachko 1998]
Thermal stability in Danio rerio: 73.5 °C (30 min, 50% loss of activity) [Klyachko 1998]

Protein in Misgurnus fossilis: studied in [Klyachko 1998]
Substrates and products in Misgurnus fossilis: pyruvate + NADH + H+ -> (S)-lactate + NAD+ [Klyachko 1998]
Cofactors in Misgurnus fossilis: NADH (coenzyme) [Klyachko 1998]
KM in Misgurnus fossilis: KM-values at position of temperatur minimum [Klyachko 1998]
Source tissue in Misgurnus fossilis: embryo [Klyachko 1998]
Thermal stability in Misgurnus fossilis: 75 °C (30 min, 50% loss of activity) [Klyachko 1998]

Protein in Oncorhynchus mykiss / Salmo salar: studied in [Klyachko 1998]
Substrates and products in Oncorhynchus mykiss / Salmo salar: pyruvate + NADH + H+ -> (S)-lactate + NAD+ [Klyachko 1998]
Cofactors in Oncorhynchus mykiss / Salmo salar: NADH (coenzyme) [Klyachko 1998]
KM in Oncorhynchus mykiss / Salmo salar: KM-values at position of temperatur minimum [Klyachko 1998]
Source tissue in Oncorhynchus mykiss / Salmo salar: embryo [Klyachko 1998]
Thermal stability in Oncorhynchus mykiss / Salmo salar: 69 °C (30 min, 50% loss of activity) [Klyachko 1998]

Protein in Sphyraena lucasana: ldha (O13278) [Holland 1997]
Substrates and products in Sphyraena lucasana: pyruvate + NADH + H+ -> (S)-lactate + NAD+ [Holland 1997]
Cofactors in Sphyraena lucasana: NADH (coenzyme) [Holland 1997]
KM in Sphyraena lucasana: 0.0186 mM for NADH [Holland 1997]; 0.26 mM for pyruvate [Holland 1997]
Variants in Sphyraena lucasana: D8G (no measurable effect on the Km value for pyruvate, increased thermal stability) [Holland 1997]

Protein in Weizmannia coagulans NL01: ldh (W8CXQ9) [Jiang 2014]
Natural substrates and products in Weizmannia coagulans NL01: (S)-lactate + NAD+ <=> pyruvate + NADH + H+ [Jiang 2014]; pyruvate + NADH + H+ <=> (S)-lactate + NAD+ [Jiang 2014]
Substrates and products in Weizmannia coagulans NL01: 2-oxobutyrate + NADH + H+ -> 2-hydroxybutyrate + NAD+ (low activity) [Jiang 2014]; ethyl pyruvate + NADH + H+ -> ? + NAD+ [Jiang 2014]; L-nLDH shows higher specificity towards pyruvate esters, such as methyl pyruvate and ethyl pyruvate. Very poor activity with 4-methyl-2-oxovalerate [Jiang 2014]

Protein in Sporolactobacillus inulinus YBS1-5: studied in [Wu 2019]
Substrates and products in Sporolactobacillus inulinus YBS1-5: 2-oxobutanoate + NADH + H+ -> 2-hydroxybutyrate + NAD+ [Wu 2019]; 2-oxovalerate + NADH + H+ -> 2-hydroxyvalerate + NAD+ [Wu 2019]; glyoxylate + NADH + H+ -> glycolate + NAD+ (best substrate of isoform LDHL1) [Wu 2019]; phenylpyruvate + NADH + H+ -> 2-hydroxy-3-phenylpropanoate + NAD+ [Wu 2019]; pyruvate + NADH + H+ -> L-lactate + NAD+ [Wu 2019]

Protein in Acholeplasma laidlawii: studied in [Garvie 1980]
Substrates and products in Acholeplasma laidlawii: pyruvate + NADH + H+ -> (S)-lactate + NAD+ [Garvie 1980]
Cofactors in Acholeplasma laidlawii: NADH (coenzyme) [Garvie 1980]
Inhibitors (-) in Acholeplasma laidlawii: ATP [Garvie 1980]
pH optimum in Acholeplasma laidlawii: 6.5 (reduction of pyruvate, without fructose 1,6-diphosphate) [Garvie 1980]

Protein in Butyrivibrio fibrisolvens / Enterococcus faecium / Lactococcus raffinolactis / Lapidilactobacillus dextrinicus / Streptococcus acidominimus / Streptococcus milleri / Streptococcus mitior / Streptococcus salivarius / Streptococcus sanguinis: studied in [Garvie 1980]
Substrates and products in Butyrivibrio fibrisolvens / Enterococcus faecium / Lactococcus raffinolactis / Lapidilactobacillus dextrinicus / Streptococcus acidominimus / Streptococcus milleri / Streptococcus mitior / Streptococcus salivarius / Streptococcus sanguinis: fructose 1,6-diphosphate activated enzymes are virtually nonreversible, enzymes which do not require fructose 1,6-diphosphate catalyze reversible reactions [Garvie 1980]; pyruvate + NADH + H+ -> (S)-lactate + NAD+ [Garvie 1980]
Cofactors in Butyrivibrio fibrisolvens / Enterococcus faecium / Lactococcus raffinolactis / Lapidilactobacillus dextrinicus / Streptococcus acidominimus / Streptococcus milleri / Streptococcus mitior / Streptococcus salivarius / Streptococcus sanguinis: NADH (coenzyme) [Garvie 1980]
Activators (+) in Butyrivibrio fibrisolvens / Enterococcus faecium / Lactococcus raffinolactis / Lapidilactobacillus dextrinicus / Streptococcus acidominimus / Streptococcus milleri / Streptococcus mitior / Streptococcus salivarius / Streptococcus sanguinis: fructose 1,6-diphosphate (L-lactate dehydrogenase form which is activated by fructose 1,6-diphosphate) [Garvie 1980]

Protein in Methanocaldococcus jannaschii: studied in [Lee 2000]
Natural substrates and products in Methanocaldococcus jannaschii: pyruvate + NADH + H+ -> L-lactate + NAD+ (key enzyme in anaerobic metabolism which converts pyruvate to lactate) [Lee 2000]
Substrates and products in Methanocaldococcus jannaschii: pyruvate + NADH + H+ -> (S)-lactate + NAD+ [Lee 2000]
Cofactors in Methanocaldococcus jannaschii: NADH (coenzyme) [Lee 2000]
Crystal structure in Methanocaldococcus jannaschii: overexpression in Escherichia coli [Lee 2000]

Protein in Carassius auratus / Coregonus autumnalis / Coregonus sardinella: studied in [Klyachko 1998]
Substrates and products in Carassius auratus / Coregonus autumnalis / Coregonus sardinella: pyruvate + NADH + H+ -> (S)-lactate + NAD+ [Klyachko 1998]
Cofactors in Carassius auratus / Coregonus autumnalis / Coregonus sardinella: NADH (coenzyme) [Klyachko 1998]
KM in Carassius auratus / Coregonus autumnalis / Coregonus sardinella: KM-values at position of temperatur minimum [Klyachko 1998]
Source tissue in Carassius auratus / Coregonus autumnalis / Coregonus sardinella: embryo [Klyachko 1998]

Protein in Sphyraena argentea: ldha (O13276) [Holland 1997]
Substrates and products in Sphyraena argentea: pyruvate + NADH + H+ -> (S)-lactate + NAD+ [Holland 1997]
Cofactors in Sphyraena argentea: NADH (coenzyme) [Holland 1997]
KM in Sphyraena argentea: 0.0196 mM for NADH [Holland 1997]; 0.34 mM for pyruvate [Holland 1997]

Protein in Sphyraena barracuda: studied in [Holland 1997]
Substrates and products in Sphyraena barracuda: pyruvate + NADH + H+ -> (S)-lactate + NAD+ [Holland 1997]
Cofactors in Sphyraena barracuda: NADH (coenzyme) [Holland 1997]
KM in Sphyraena barracuda: 0.0143 mM for NADH [Holland 1997]; 0.19 mM for pyruvate [Holland 1997]

Protein in Sphyraena ensis: studied in [Holland 1997]
Substrates and products in Sphyraena ensis: pyruvate + NADH + H+ -> (S)-lactate + NAD+ [Holland 1997]
Cofactors in Sphyraena ensis: NADH (coenzyme) [Holland 1997]
KM in Sphyraena ensis: 0.0142 mM for NADH [Holland 1997]; 0.22 mM for pyruvate [Holland 1997]

Protein in Sphyraena helleri: studied in [Holland 1997]
Substrates and products in Sphyraena helleri: pyruvate + NADH + H+ -> (S)-lactate + NAD+ [Holland 1997]
Cofactors in Sphyraena helleri: NADH (coenzyme) [Holland 1997]
KM in Sphyraena helleri: 0.016 mM for pyruvate [Holland 1997]; 0.24 mM for pyruvate [Holland 1997]

Protein in Sphyraena idiastes: ldha (O13277) [Holland 1997]
Substrates and products in Sphyraena idiastes: pyruvate + NADH + H+ -> (S)-lactate + NAD+ [Holland 1997]
Cofactors in Sphyraena idiastes: NADH (coenzyme) [Holland 1997]
KM in Sphyraena idiastes: 0.0189 mM for NADH [Holland 1997]; 0.33 mM for pyruvate [Holland 1997]

Protein in Oligosoma macgregori: studied in [Hare 2005]
Substrates and products in Oligosoma macgregori: pyruvate + NADH + H+ -> (S)-lactate + NAD+ [Hare 2005]
KM in Oligosoma macgregori: 0.14 mM for pyruvate (25°C) [Hare 2005]
Source tissue in Oligosoma macgregori: tail muscle [Hare 2005]
Thermal stability in Oligosoma macgregori: 5-35 °C (the mean Q10 value for all species is 1.8) [Hare 2005]

Protein in Oligosoma polychroma / Woodworthia chrysosiretica: studied in [Hare 2005]
Substrates and products in Oligosoma polychroma / Woodworthia chrysosiretica: pyruvate + NADH + H+ -> (S)-lactate + NAD+ [Hare 2005]
KM in Oligosoma polychroma / Woodworthia chrysosiretica: 0.09 mM for pyruvate (25°C) [Hare 2005]
Source tissue in Oligosoma polychroma / Woodworthia chrysosiretica: tail muscle [Hare 2005]
Thermal stability in Oligosoma polychroma / Woodworthia chrysosiretica: 5-35 °C (the mean Q10 value for all species is 1.8) [Hare 2005]

Protein in Oligosoma zelandicum: studied in [Hare 2005]
Substrates and products in Oligosoma zelandicum: pyruvate + NADH + H+ -> (S)-lactate + NAD+ [Hare 2005]
KM in Oligosoma zelandicum: 0.13 mM for pyruvate (25°C) [Hare 2005]
Source tissue in Oligosoma zelandicum: tail muscle [Hare 2005]
Thermal stability in Oligosoma zelandicum: 5-35 °C (the mean Q10 value for all species is 1.8) [Hare 2005]

Protein in Woodworthia maculata: individuals from Man Island and mainland Wellington [Hare 2005]
Substrates and products in Woodworthia maculata: pyruvate + NADH + H+ -> (S)-lactate + NAD+ [Hare 2005]
KM in Woodworthia maculata: 0.09 mM for pyruvate (25°C) [Hare 2005]
Source tissue in Woodworthia maculata: tail muscle [Hare 2005]
Thermal stability in Woodworthia maculata: 5-35 °C (the mean Q10 value for all species is 1.8) [Hare 2005]

Protein in Lactobacillus mesenteroides / Lactobacillus vermiforme / Lentilactobacillus buchneri / Levilactobacillus brevis / Ligilactobacillus salivarius / Mycoplasma sp. / Pediococcus acidilactici / Pediococcus damnosus / Pediococcus inopinatus / Tetragenococcus halophilus / Weissella confusa / Weissella viridescens: studied in [Garvie 1980]
Substrates and products in Lactobacillus mesenteroides / Lactobacillus vermiforme / Lentilactobacillus buchneri / Levilactobacillus brevis / Ligilactobacillus salivarius / Mycoplasma sp. / Pediococcus acidilactici / Pediococcus damnosus / Pediococcus inopinatus / Tetragenococcus halophilus / Weissella confusa / Weissella viridescens: pyruvate + NADH + H+ -> (S)-lactate + NAD+ [Garvie 1980]
Cofactors in Lactobacillus mesenteroides / Lactobacillus vermiforme / Lentilactobacillus buchneri / Levilactobacillus brevis / Ligilactobacillus salivarius / Mycoplasma sp. / Pediococcus acidilactici / Pediococcus damnosus / Pediococcus inopinatus / Tetragenococcus halophilus / Weissella confusa / Weissella viridescens: NADH (coenzyme) [Garvie 1980]
Activators (+) in Lactobacillus mesenteroides / Lactobacillus vermiforme / Lentilactobacillus buchneri / Levilactobacillus brevis / Ligilactobacillus salivarius / Mycoplasma sp. / Pediococcus acidilactici / Pediococcus damnosus / Pediococcus inopinatus / Tetragenococcus halophilus / Weissella confusa / Weissella viridescens: fructose 1,6-diphosphate (L-lactate dehydrogenase form which is not activated by fructose 1,6-diphosphate) [Garvie 1980]

Protein in Thermus caldophilus GK24: GK24 [Taguchi 1985]
Natural substrates and products in Thermus caldophilus GK24: pyruvate + NADH + H+ -> L-lactate + NAD+ [Taguchi 1985]
Substrates and products in Thermus caldophilus GK24: (S)-lactate + NAD+ <=> pyruvate + NADH + H+ [Taguchi 1985]; pyruvate + NADH + H+ -> (S)-lactate + NAD+ [Taguchi 1985]

Protein in Clarias gariepinus: studied in [Gronczewska 2003]
Substrates and products in Clarias gariepinus: pyruvate + NADH + H+ -> (S)-lactate + NAD+ [Gronczewska 2003]
Cofactors in Clarias gariepinus: NADH [Gronczewska 2003]
Source tissue in Clarias gariepinus: spermatozoon [Gronczewska 2003]

Protein in Oligosoma aeneum: studied in [Hare 2005]
Substrates and products in Oligosoma aeneum: pyruvate + NADH + H+ -> (S)-lactate + NAD+ [Hare 2005]
Source tissue in Oligosoma aeneum: tail muscle [Hare 2005]
Thermal stability in Oligosoma aeneum: 5-35 °C (the mean Q10 value for all species is 1.8) [Hare 2005]

Protein in Bacillus subtilis BS35: gene ldh [Romero 2007]
Natural substrates and products in Bacillus subtilis BS35: (S)-lactate + NAD(P)+ <=> pyruvate + NAD(P)H + H+ [Romero 2007]; Bacillus subtilis fermentation pathways, overview [Romero 2007]
Substrates and products in Bacillus subtilis BS35: the enzyme also utilizes NADP(H) [Romero 2007]

Protein in Lactococcus lactis MG1363: ldh2 (P0C2T6) (genes ldh and ldhB) [Gaspar 2007]
Natural substrates and products in Lactococcus lactis MG1363: (S)-lactate + NAD+ <=> pyruvate + NADH + H+ (LDH is a key enzyme in homolactic fermentation catalyzing the reduction of pyruvate to lactate with the concomitant oxidation of NADH, LDH and LDHB are involved in glycolysis) [Gaspar 2007]; intracellular isozyme regulation in relation to pH, overview [Gaspar 2007]
Substrates and products in Lactococcus lactis MG1363: (S)-lactate + NAD+ <=> pyruvate + NADH + H+ (LDH posseses a catalytic His171 residue) [Gaspar 2007]

References:
[Garvie 1980] Garvie, E.I. Bacterial lactate dehydrogenases (1980), Microbiol. Rev., 44, 106-139.
[Taguchi 1985] Taguchi, H.; Machida, M.; Matsuzawa, H.; Ohta, T. Allosteric and kinetic properties of L-lactate dehydrogenase from Thermus caldophilus GK24, an extremely thermophilic bacterium (1985), Agric. Biol. Chem., 49, 359-365.
[Iwata 1994a] Iwata, S.; Yoshida, S.; Ohta, T. A regular 1:1 complex of two allosteric states in the single crystal of L-lactate dehydrogenase from Bifidobacterium longum (1994), J. Mol. Biol., 236, 958-959.
[Lee 2000] Lee, B.I.; Chang, C.; Cho, S.J.; Han, G.W.; Yu, Y.G.; Eom, S.H.; Suh, S.W. Lactate dehydrogenase from hyperthermophilic archaeon Methanococcus jannaschii: overexpression, crystallization and preliminary X-ray analysis (2000), Acta Crystallogr. Sect. D, 56, 81-83.
[Klyachko 1998] Klyachko, O.S.; Ozernyuk, N.D. Functional and structural properties of lactate dehydrogenase from embryos of different fishes (1998), Comp. Biochem. Physiol. B, 119, 77-80.
[Holland 1997] Holland, L.Z.; McFall-Ngai, M.; Somero, G.N. Evolution of lactate dehydrogenase-A homologs of barracuda fishes (genus Sphyraena) from different thermal environments: differences in kinetic properties and thermal stability are due to amino acid substitutions outside the active site (1997), Biochemistry, 36, 3207-3215.
[Iwata 1994b] Iwata, S.; Kamata, K.; Yoshida, S.; Minowa, T.; Ohta, T. T and R states in the crystals of bacterial L-lactate dehydrogenase reveal the mechanism for allosteric control (1994), Nat. Struct. Biol., 1, 176-185.
[Li 2002] Li, C.I.; Lin, Y.H.; Shih, C.L.; Tsaur, J.P.; Chau, L.K. Sol-gel encapsulation of lactate dehydrogenase for optical sensing of L-lactate (2002), Biosens. Bioelectron., 17, 323-330.
[Gronczewska 2003] Gronczewska, J.; Zietara, M.S.; Biegniewska, A.; Skorkowski, E.F. Enzyme activities in fish spermatozoa with focus on lactate dehydrogenase isoenzymes from herring Clupea harengus (2003), Comp. Biochem. Physiol. B, 134, 399-406.
[Winter 2003] Winter, V.J.; Cameron, A.; Tranter, R.; Sessions, R.B.; Brady, R.L. Crystal structure of Plasmodium berghei lactate dehydrogenase indicates the unique structural differences of these enzymes are shared across the Plasmodium genus (2003), Mol. Biochem. Parasitol., 131, 1-10.
[Bork 2004] Bork, S.; Okamura, M.; Boonchit, S.; Hirata, H.; Yokoyama, N.; Igarashi, I. Identification of Babesia bovis L-lactate dehydrogenase as a potential chemotherapeutical target against bovine babesiosis (2004), Mol. Biochem. Parasitol., 136, 165-172.
[Schaap 2004] Schaap, D.; Arts, G.; Kroeze, J.; Niessen, R.; Roosmalen-Vos, S.V.; Spreeuwenberg, K.; Kuiper, C.M.; Beek-Verhoeven, N.V.; Kok, J.J.; Knegtel, R.M.; Vermeulen, A.N. An Eimeria vaccine candidate appears to be lactate dehydrogenase; characterization and comparative analysis (2004), Parasitology, 128, 603-616.
[Ishida 2005] Ishida, N.; Saitoh, S.; Tokuhiro, K.; Nagamori, E.; Matsuyama, T.; Kitamoto, K.; Takahashi, H. Efficient production of L-Lactic acid by metabolically engineered Saccharomyces cerevisiae with a genome-integrated L-lactate dehydrogenase gene (2005), Appl. Environ. Microbiol., 71, 1964-1970.
[Hare 2005] Hare, K.M.; Miller, J.H.; Clark, A.G.; Daugherty, C.H. Total lactate dehydrogenase activity of tail muscle is not cold-adapted in nocturnal lizards from cool-temperate habitats (2005), Comp. Biochem. Physiol. B, 142B, 438-444.
[Romero 2007] Romero, S.; Merino, E.; Bolivar, F.; Gosset, G.; Martinez, A. Metabolic engineering of Bacillus subtilis for ethanol production: lactate dehydrogenase plays a key role in fermentative metabolism (2007), Appl. Environ. Microbiol., 73, 5190-5198.
[Gaspar 2007] Gaspar, P.; Neves, A.R.; Shearman, C.A.; Gasson, M.J.; Baptista, A.M.; Turner, D.L.; Soares, C.M.; Santos, H. The lactate dehydrogenases encoded by the ldh and ldhB genes in Lactococcus lactis exhibit distinct regulation and catalytic properties - comparative modeling to probe the molecular basis (2007), FEBS J., 274, 5924-5936.
[Yin 2007] Yin, Y.; Kirsch, J.F. Identification of functional paralog shift mutations: conversion of Escherichia coli malate dehydrogenase to a lactate dehydrogenase (2007), Proc. Natl. Acad. Sci. USA, 104, 17353-17357.
[Toyoda 2009] Toyoda, K.; Teramoto, H.; Inui, M.; Yukawa, H. The ldhA gene, encoding fermentative L-lactate dehydrogenase of Corynebacterium glutamicum, is under the control of positive feedback regulation mediated by LldR (2009), J. Bacteriol., 191, 4251-4258.
[Jiang 2014] Jiang, T.; Xu, Y.; Sun, X.; Zheng, Z.; Ouyang, J. Kinetic characterization of recombinant Bacillus coagulans FDP-activated L-lactate dehydrogenase expressed in Escherichia coli and its substrate specificity (2014), Protein Expr. Purif., 95, 219-225.
[Chen 2020] Chen, N.H.; Ong, C.Y.; Osullivan, J.; Ibranovic, I.; Davey, K.; Edwards, J.L.; McEwan, A.G. Two distinct L-lactate dehydrogenases play a role in the survival of Neisseria gonorrhoeae in cervical epithelial cells (2020), J. Infect. Dis., 221, 449-453 .
[Wu 2019] Wu, B.; Yu, Q.; Zheng, S.; Pedroso, M.; Guddat, L.; He, B.; Schenk, G. Relative catalytic efficiencies and transcript levels of three d- and two l-lactate dehydrogenases for optically pure d-lactate production in Sporolactobacillus inulinus (2019), MicrobiologyOpen, 8, e704 .
[Li 2020] Li, Y.; Cao, Y.; He, B.; Liu, X.; Ai, M.; Tu, Y. Molecular cloning, expression and characterization of a novel L-lactate dehydrogenase from Aspergillus oryzae (2020), Proc. 2020 Int. Conf. Bioinform. Biomed. Sci., 2020, 15-19 .
[Yang 2020] Yang, Q.; Wei, C.; Guo, S.; Liu, J.; Tao, Y. Cloning and characterization of a L-lactate dehydrogenase gene from Ruminococcaceae bacterium CPB6 (2020), World J. Microbiol. Biotechnol., 36, 182 .